FnrN regulon
Oceanicola batsensis HTCC2597, RegPrecise 3

Biological process: Oxidative stress response; Nitrogen fixation
Effector: Oxygen
Regulator family: CRP
Regulog: FnrN - Rhodobacterales
Regulator type: Transcription factor
Regulation mode: activator (repressor)
Size: 15 genes in 5 operons
Method: comparative genomics reconstruction; positions are relative to the first gene's start codon

Regulated operons:
- hemA. Site: GAATTGATTCACATCAAGGA at -155 (score 5.3). Genes: hemA (OB2597_01932): 5-aminolevulinate synthase (EC 2.3.1.37).
- ccoN-ccoO-ccoQ-ccoP. Site: CAATTGACCCAAGTCAAAAC at -73 (score 4.9). Genes: ccoN (OB2597_20571): Cytochrome c oxidase subunit CcoN (EC 1.9.3.1); ccoO (OB2597_20576): Cytochrome c oxidase subunit CcoO (EC 1.9.3.1); ccoQ (OB2597_20581): Cytochrome c oxidase subunit CcoQ (EC 1.9.3.1); ccoP (OB2597_20586): Cytochrome c oxidase subunit CcoP (EC 1.9.3.1).
- ccoG-ccoH-ccoI-ccoS. Site: GCCTTGATGCAGATCAAAGG at -77 (score 5.7). Genes: ccoG (OB2597_20591): Type cbb3 cytochrome oxidase biogenesis protein CcoG, involved in Cu oxidation; ccoH (OB2597_20596): Type cbb3 cytochrome oxidase biogenesis protein CcoH; ccoI (OB2597_20601): Type cbb3 cytochrome oxidase biogenesis protein CcoI; Copper-translocating P-type ATPase (EC 3.6.3.4); ccoS (OB2597_20606): Type cbb3 cytochrome oxidase biogenesis protein CcoS, involved in heme b insertion.
- ctaC-ctaB-ctaX-ctaG-ctaE. Site: TTCTTGATCCAGATCAAAAA at -189 (score 5.6). Genes: ctaC (OB2597_15845): Cytochrome c oxidase polypeptide II (EC 1.9.3.1); ctaB (OB2597_15850): Heme O synthase, protoheme IX farnesyltransferase (EC 2.5.1.-) COX10-CtaB; ctaX (OB2597_15855): Hypothetical protein in cta gene cluster; ctaG (OB2597_15860): Cytochrome oxidase biogenesis protein Cox11-CtaG, copper delivery to Cox1; ctaE (OB2597_15865): Cytochrome c oxidase polypeptide III (EC 1.9.3.1).
- ctaD. Site: TATTTGATCTGCGTCAATAC at -113 (score 5.2). Genes: ctaD (OB2597_06915): Cytochrome c oxidase polypeptide I (EC 1.9.3.1).
